# Argininosuccinate synthase (ass1, UniProt Q66I24)

Organism: Danio rerio
EC: 6.3.4.5

## Reactions catalysed
Adenosine triphosphate + Citrulline + L-Aspartic acid => Adenosine monophosphate + Pyrophosphate + Argininosuccinic acid

## Function
One of the enzymes of the urea cycle, the metabolic pathway transforming neurotoxic amonia produced by protein catabolism into inocuous urea in the liver of ureotelic animals. Catalyzes the formation of arginosuccinate from aspartate, citrulline and ATP and together with ASL it is responsible for the biosynthesis of arginine in most body tissues.